# NrdR regulon

Organism: Methylophilales bacterium HTCC2181
Source: RegPrecise 3
Regulator type: Transcription factor
Regulation mode: repressor
Size: 1 genes in 1 operons
Method: comparative genomics reconstruction; positions are relative to the first gene's start codon

Regulated operons:
Operon nrdJa
  Site: TCACAACATATTGTGG at -82 (score 5.4)
  nrdJa (MB2181_01310): Ribonucleotide reductase of class II (coenzyme B12-dependent) (EC 1.17.4.1)

Biological process: Deoxyribonucleotide biosynthesis
Effector: Deoxyribonucleotides
Regulator family: NrdR
Regulator locus tag: MB2181_05230
Regulog: NrdR - Various betaproteobacteria
